MRE11–ATM–SOG1 DNA damage signaling pathway confers rice immunity to Xanthomonas oryzae
The MRE11–ATM–SOG1 DNA damage signaling pathway confers rice immunity to Xanthomonas oryzae. Zhan Xu, et al. Plant Commun. 2024 Apr 8;5(4):100789. PMC11009159, F7

Breeding application of the TOP6-facilitated ATM signal for bacterial blight resistance.(A) Representative phenotypes of TOP6A3-OE1 and TOP6B-OE1 lines and their WT (K3) at the reproductive stage. Scale bars: 10 cm. 6B-OE1, TOP6B-OE1-overexpressing line; 6A3-OE1, TOP6A3-OE1-overexpressing line.(B) A mechanistic model showing the breeding application of TOP6 genes for bacterial blight resistance.

Automatic matches of the figure's words to Homo sapiens gene names (unchecked): RAD51, ATM
